microRNA: hsa-miR-1225-3p
Species: Homo sapiens
Database: miRTarBase
Content: experimentally tested microRNA to target interactions; genes are those of the organism named

Weak evidence from CLASH, PMID 23622248 (5):
AGAP1, ANGEL1, ARHGEF12, PARP1, PRDX1

Weak evidence from HITS-CLIP, PMID 19536157 (11):
- SLC39A13 (solute carrier family 39 member 13)
- RNF103-CHMP3 (RNF103-CHMP3 readthrough)
- CYB5R4 (cytochrome b5 reductase 4)
- MTMR1 (myotubularin related protein 1)
- CACNB1 (calcium voltage-gated channel auxiliary subunit beta 1)
- LTBP2 (latent transforming growth factor beta binding protein 2)
- PXDC1 (PX domain containing 1)
- CHMP3 (charged multivesicular body protein 3)
- RXFP4 (relaxin family peptide/INSL5 receptor 4)
- ING5 (inhibitor of growth family member 5)
- UNC13A (unc-13 homolog A)

Weak evidence from HITS-CLIP, PMID 23313552 (8):
- B4GALT1 (beta-1,4-galactosyltransferase 1)
- FTO (FTO alpha-ketoglutarate dependent dioxygenase)
- MDM2 (MDM2 proto-oncogene)
- MLLT1 (MLLT1 super elongation complex subunit)
- MSL2 (MSL complex subunit 2)
- SIRAL2 (SIR2 antiphage like 2)
- TEX261 (testis expressed 261)
- TNFRSF10B (TNF receptor superfamily member 10b)

Weak evidence from HITS-CLIP, PMID 23706177 (3):
QPCTL, RFC2, SZT2

Weak evidence from HITS-CLIP, PMID 23824327 (9):
- RRM2 (ribonucleotide reductase regulatory subunit M2)
- ELK1 (ETS transcription factor ELK1)
- STX1B (syntaxin 1B)
- EFTUD2 (elongation factor Tu GTP binding domain containing 2)
- TEX9 (testis expressed 9)
- GPR75 (G protein-coupled receptor 75)
- NDUFAF6 (NADH:ubiquinone oxidoreductase complex assembly factor 6)
- SACK1C (scaffolding CK1 anchoring protein C)
- TOMM20 (translocase of outer mitochondrial membrane 20)

Weak evidence from HITS-CLIP, PMID 27418678 (3):
- ADGRF2P (adhesion G protein-coupled receptor F2, pseudogene)
- RAI1 (retinoic acid induced 1)
- TSPAN14 (tetraspanin 14)

Weak evidence from HITS-CLIP, PMID 28735896 (1):
TP53

Weak evidence from Microarray, qRT-PCR, PMID 23593351 (5):
- FCER1G (Fc epsilon receptor Ig)
- MT1X (metallothionein 1X)
- IFI6 (interferon alpha inducible protein 6)
- RAP2A (RAP2A, member of RAS oncogene family)
- PTPN6 (protein tyrosine phosphatase non-receptor type 6)

Weak evidence from PAR-CLIP, PMID 20371350 (15):
ARPP19, BIRC5, CDCP1, DNAH10OS, DNAJC10, FAM53C, GCFC2, GOLPH3L, LRIG2, METTL21A, NDUFA7, NKAP, TMBIM4, TRAF6, ZNF85

Weak evidence from PAR-CLIP, PMID 21572407 (5):
- CENPN (centromere protein N)
- AHCYL2 (adenosylhomocysteinase like 2)
- ZNF460 (zinc finger protein 460)
- ITGA3 (integrin subunit alpha 3)
- PHLPP2 (PH domain and leucine rich repeat protein phosphatase 2)

Weak evidence from PAR-CLIP, PMID 22012620 (6):
PLA2G4D, SELENOS, PNMA5, NUDCD3, CSRNP3, TMEM184B

Weak evidence from PAR-CLIP, PMID 22100165 (8):
- KIF6 (kinesin family member 6)
- PPIP5K2 (diphosphoinositol pentakisphosphate kinase 2)
- CUL3 (cullin 3)
- SLC25A43 (solute carrier family 25 member 43)
- LYSET (lysosomal enzyme trafficking factor)
- PSMG1 (proteasome assembly chaperone 1)
- TFPI (tissue factor pathway inhibitor)
- SEM1 (SEM1 26S proteasome subunit)

Weak evidence from PAR-CLIP, PMID 22291592 (1):
- RPS6KA2 (ribosomal protein S6 kinase A2)

Weak evidence from PAR-CLIP, PMID 23446348 (14):
- BLOC1S3 (biogenesis of lysosomal organelles complex 1 subunit 3)
- EFCAB5 (EF-hand calcium binding domain 5)
- FN3KRP (fructosamine 3 kinase related protein)
- HSPE1-MOB4 (HSPE1-MOB4 readthrough)
- IRF4 (interferon regulatory factor 4)
- MCM8 (minichromosome maintenance 8 homologous recombination repair factor)
- MOB4 (MOB family member 4, phocein)
- NPFFR1 (neuropeptide FF receptor 1)
- PROM2 (prominin 2)
- PYCARD (PYD and CARD domain containing)
- RPL35A (ribosomal protein L35a)
- STX17 (syntaxin 17)
- TAL1 (TAL bHLH transcription factor 1, erythroid differentiation factor)
- TP53INP2 (tumor protein p53 inducible nuclear protein 2)

Weak evidence from PAR-CLIP, PMID 23592263 (34):
- RTKN (rhotekin)
- EGF (epidermal growth factor)
- MSANTD2 (Myb/SANT DNA binding domain containing 2)
- CALR (calreticulin)
- DLL4 (delta like canonical Notch ligand 4)
- TCEA3 (transcription elongation factor A3)
- PURB (purine rich element binding protein B)
- SERAC1 (serine active site containing 1)
- IKZF3 (IKAROS family zinc finger 3)
- KRR1 (KRR1 small subunit processome component)
- ADCY9 (adenylate cyclase 9)
- HAVCR1 (hepatitis A virus cellular receptor 1)
- RGS9BP (regulator of G protein signaling 9 binding protein)
- DTX2 (deltex E3 ubiquitin ligase 2)
- CCDC77 (coiled-coil domain containing 77)
- PDE11A (phosphodiesterase 11A)
- RNF144B (ring finger protein 144B)
- ASB6 (ankyrin repeat and SOCS box containing 6)
- BBC3 (BCL2 binding component 3)
- SGPP2 (sphingosine-1-phosphate phosphatase 2)
- TAF1D (TATA-box binding protein associated factor, RNA polymerase I subunit D)
- ZNF585B (zinc finger protein 585B)
- TIPIN (TIMELESS interacting protein)
- MKNK2 (MAPK interacting serine/threonine kinase 2)
- BCAS4 (breast carcinoma amplified sequence 4)
- SLC35E3 (solute carrier family 35 member E3)
- CCNY (cyclin Y)
- HCN2 (hyperpolarization activated cyclic nucleotide gated potassium and sodium channel 2)
- BLCAP (BLCAP apoptosis inducing factor)
- UBE2F (ubiquitin conjugating enzyme E2 F (putative))
- HASPIN (histone H3 associated protein kinase)
- KIAA0513 (KIAA0513)
- PER3 (period circadian regulator 3)
- ELAVL3 (ELAV like RNA binding protein 3)

Weak evidence from PAR-CLIP, PMID 24398324 (1):
- SLC2A1 (solute carrier family 2 member 1)

Weak evidence from PAR-CLIP, PMID 26701625 (11):
- ALDOA (aldolase, fructose-bisphosphate A)
- CCNB1IP1 (cyclin B1 interacting protein 1)
- ELFN2 (extracellular leucine rich repeat and fibronectin type III domain containing 2)
- GDF15 (growth differentiation factor 15)
- ORAI2 (ORAI calcium release-activated calcium modulator 2)
- PCDHB16 (protocadherin beta 16)
- PWWP3A (PWWP domain containing 3A, DNA repair factor)
- SCN4B (sodium voltage-gated channel beta subunit 4)
- STK10 (serine/threonine kinase 10)
- TERF2 (telomeric repeat binding factor 2)
- TOLLIP (toll interacting protein)

Weak evidence from PAR-CLIP, PMID 27292025 (12):
INIP, LILRA5, NDUFB11, AP5S1, DMPK, EXPH5, RAB42, MCFD2, GPRC5B, NSG2, GPR37L1, TMEM63C
